Pathway figure: P2X7R-induced signalling pathway involved in MP shedding and large pore opening in glial cells
Paper: Acid sphingomyelinase activity triggers microparticle release from glial cells. Fabio Bianco, et al. EMBO J. 2009 Apr 22;28(8):1043-1054. PMC2664656, F7
Automatic matches of the figure's words to Homo sapiens gene names (unchecked): IL1B, MAPK11, SMPD1, MAPK13, MAPK14, MAPK12, MAPK1, MAPK3, MAPK8, MAPK10, MAPK9

Caption: Model for P2X7R-induced signalling pathway involved in MP shedding and large pore opening in glial cells. On BzATP stimulation, P2X7R activates p38 MAPK cascade through src kinase-mediated phosphorylation. In turn, P-p38 triggers different pathways, among which PM pore formation (a), and mobilisation of A-SMase from luminal lysosomal compartment to PM outer leaflet (b) where the enzyme alters membrane structure/fluidity leading to PM blebbing and shedding. Differently from exosomes, shed MPs carry IL-1β cytokine, present A-SMase and high levels of PS on their membrane outer leaflet and are 100–1000 nm in size.
